# Globoside GlcNAcGb3Cer (d18:0)

SwissLipids class SLM:000758244.
Synonyms: beta-D-GlcNAc-(1->3)-alpha-D-Gal-(1->4)-beta-D-Gal-(1->4)-beta-D-Glc-(1<->1')-ceramide(d18:0)
Parent class: Globoside GlcNAcGb3Cer
Formula: C45H81N2O23R
SMILES: [C@H]([C@@H](CCCCCCCCCCCCCCC)O)(NC(=O)*)CO[C@@H]1O[C@@H]([C@@H](O[C@@H]2O[C@@H]([C@H](O[C@@H]3[C@@H]([C@@H](O[C@H]4[C@@H]([C@H]([C@H](O)[C@H](O4)CO)O)NC(C)=O)[C@H]([C@H](O3)CO)O)O)[C@@H]([C@H]2O)O)CO)[C@@H]([C@H]1O)O)CO
ChEBI: CHEBI:141181
Lipid structures in the class: 85